Relations of Homo sapiens CHDH in PathBank, through Pathway Commons
The pairs below are inferred automatically from reactions and complexes. Any citations are for those, not for the pair itself.

CHDH catalyses a step that follows the step catalysed by CHKA; DNAJB11; ERP29; GDE1; HSPA5; PDIA2; PDIA4; PDIA6; PHOSPHO1 [PMID 15175005, 23906661]; PPIB; RETSAT; SDF2L1; UGT1A1.
CHDH catalyses a step that precedes the step catalysed by DNAJB11; ERP29; HSPA5; PDIA2; PDIA4; PDIA6; PPIB; RETSAT; SDF2L1; UGT1A1.